Reaction: vinorine (MNXM1371436) + [Reduced NADPH---hemoprotein reductase] (MNXM728239) + O2 (MNXM735438) = vomilenine (MNXM726775) + [Oxidized NADPH---hemoprotein reductase] (MNXM729103) + H2O (WATER)
Not balanced or not checked.
Compounds:
- vinorine (MNXM1371436; chebi:16791), C21H22N2O2, charge 0, SMILES C/C=C1/CN2C3C[C@@H]1C1[C@@H](OC(C)=O)[C@@]4(C[C@@H]12)C3=NC1=C4C=CC=C1
- [Reduced NADPH---hemoprotein reductase] (MNXM728239; keggC:C03024)
- O2 (MNXM735438; chebi:15379), O2, charge 0, SMILES O=O
- vomilenine (MNXM726775; chebi:16408), C21H22N2O3, charge 0, SMILES C/C=C1/[C@@H](O)N2[C@H]3C[C@@H]1C1[C@@H](OC(C)=O)[C@@]4(C[C@@H]12)C3=NC1=C4C=CC=C1
- [Oxidized NADPH---hemoprotein reductase] (MNXM729103; keggC:C03161)
- H2O (WATER; mnx:WATER), H2O, charge 0, SMILES [H]O[H]

The same reaction in each source database:
- KEGG: Vinorine + [Reduced NADPH---hemoprotein reductase] + Oxygen <=> Vomilenine + [Oxidized NADPH---hemoprotein reductase] + H2O

Names: vinorine,[reduced NADPH---hemoprotein reductase]:oxygen oxidoreductase (21alpha-hydroxylating); vinorine hydroxylase
EC numbers: 1.14.14.104 (vinorine hydroxylase)
Source identifiers: KEGG R05877
MetaNetX MNXR149397
